Organism: Pseudomonas aeruginosa PAO1
Location: Periplasmic
General function: alkane catabolic process

Protein: hypothetical protein (PA5359)